# ILRUN
Type: protein
Organism: Homo sapiens
Identifier: Q9H6K1
Protein name: Protein ILRUN

Curated causal relations that act on it:
SMURF1 (E3 ubiquitin-protein ligase SMURF1) acts, with unknown effect, on ILRUN by ubiquitination.
  Evidence (PMID 20804422; in vitro): Recombinant proteins were used to profile substrate ubiquitination by the Smurf1 ubiquitin ligase on a global scale using protein microarrays. T Proteins ubiquitinated on the protein microarray were confirmed as potential substrates of the Smurf1 activity using an off chip in vitro ubiquitination assay.